(2R,3E)-phycoerythrobilin (cpd41387) in ModelSEED biochemistry

formula C33H36N4O6, charge -2; SMILES C=CC1=C(C)[C@@H](Cc2[nH]c(/C=C3\N=C(/C=C4\NC(=O)[C@H](C)\C4=C/C)C(C)=C3CCC(=O)[O-])c(CCC(=O)[O-])c2C)NC1=O; InChIKey CNEWLWMGPFUJPG-JCEXRVCVSA-L

ChEBI 85276

Formed in:
- phycoerythrobilin-L-cysteinyl(84)-[C-phycoerythrin alpha-subunit] <=> (2R,3E)-phycoerythrobilin + apo-L-cysteinyl(84)-[C-phycoerythrin alpha-subunit] (rxn52098)
- phycoerythrobilin-L-cysteinyl(84)-[C-phycoerythrin beta-subunit] <=> (2R,3E)-phycoerythrobilin + apo-L-cysteinyl(84)-[C-phycoerythrin beta-subunit] (rxn52099)
- phycourobilin-L-cysteinyl(84)-[R-phycocyanin alpha-subunit] <=> (2R,3E)-phycoerythrobilin + apo-L-cysteinyl(84)-[R-phycocyanin alpha-subunit] (rxn52109)
- phycoerythrobilin-L-cysteinyl(82)-[C-phycoerythrin alpha-subunit] <=> (2R,3E)-phycoerythrobilin + apo-L-cysteinyl(82)-[C-phycoerythrin alpha-subunit] (rxn56563)
- phycoerythrobilin-L-cysteinyl(48)/L-cysteinyl(59)-[C-phycoerythrin beta-subunit] <=> (2R,3E)-phycoerythrobilin + apo-L-cysteinyl(48)/L-cysteinyl(59)-[C-phycoerythrin beta-subunit] (rxn56564)